EC 7.1.3.1: H+-exporting diphosphatase (BRENDA) (part 2 of 4)

Activators (+):
- HVP1 transcripts also increase 5 h after treatment with another synthetic auxin, 1-naphthaleneacetic acid, and native auxin, 3-indoleacetic acid, while the level of HVP10 transcript does not increase after treatment with the two auxins, no effect on gene expression by gibberellic acid, salt stress increases the levels of HVP and HVP10 transcripts in the roots of barley seedlings, osmotic stress also increases the levels of HVP1 transcripts in the roots; Hordeum vulgare [Fukuda 2006]
- insensitive to stimulation with K+; Arabidopsis thaliana [McIntosh 2002]
- no activation with NaCl at 50 mM; Vigna radiata [Nakanishi 2001]
- phytohormones indole acetic acid and 6-benzyladenine increase V-PPase expression, but not the enzyme activity; Pyrus communis [Amemiya 2005]
- 2,4-dinitrophenol (2,4-dinitrophenol increases the expression of HVP1, treatment with abscisic acid and 2,4-dinitrophenol increases Na+/H+ antiport activity and proton translocating activities by H+-PPase and H+-ATPase in tonoplast vesicles, and treatment with abscisic acid also increases the amount of V-PPase protein of tonoplast vesicles, overview); Hordeum vulgare [Fukuda 2006]
- abscisic acid (abscisic acid markedly induces the expression of HVP1 and slightly increased the expression of HVP10, treatment with abscisic acid and 2,4-dinitrophenol increases Na+/H+ antiport activity and proton translocating activities by H+-PPase and H+-ATPase in tonoplast vesicles, and treatment with abscisic acid also increases the amount of V-PPase protein of tonoplast vesicles, overview); Hordeum vulgare [Fukuda 2006]
- cholesterol (maximum activity at 20% (w/v)); Vigna radiata [Britten 1992]
- gibberellic acid (phytohormone gibberellic acid increases V-PPase expression and activity by 20%); Pyrus communis [Amemiya 2005]
- K+ (stimulates activity); Trypanosoma cruzi, Plasmodium falciparum, Thermotoga maritima, Toxoplasma gondii [McIntosh 2002]
- KCl (3.5fold increase at 50 mM); Vigna radiata [Nakanishi 2001]
- NaCl (high saline conditions increase enzyme activity in root tonoplast); Vigna radiata [Torabian 2018]
- Phospholipid; Vigna radiata [Maeshima 1990, Britten 1992]
- Phospholipid (the enzyme reaction is stimulated by exogenous phospholipid in the presence of detergent); Vigna radiata [Maeshima 1989]
- Triton X-100 (144% activity at 0.02% (v/v)); Citrus limettioides [Marsh 2001]
- Triton X-100 (145% activity at 0.02% (v/v)); Citrus sinensis [Marsh 2001]
- Triton X-100 (152% activity at 0.02% (v/v)); Citrus aurantiifolia [Marsh 2001]

Inhibitors (-):
- insensitive to KF; Vigna radiata [Nakanishi 2001]
- nitrate (50 mM), molybdate (0.5 mM), and azide (2 mM) have essentially no effect on the enzyme reaction; Vigna radiata [Maeshima 1989]
- no effect on gene expression by gibberellic acid; Hordeum vulgare [Fukuda 2006]
- not inhibited by K+; Periplaneta americana [Motta 2009]
- not inhibited by NO3-, molybdate, or N3; Beta vulgaris [Rea 1985]
- 2,3-Butanedione; Beta vulgaris, Vigna radiata [Gordon-Weeks 1996]
- 4-bromophenacyl bromide; Rhodospirillum rubrum [Schultz 2004]
- 7-Chloro-4-nitrobenzo-2-oxa-1,3-diazole; Avena sativa [Wang 1986]
- aminomethylenediphosphonate (IC50: 0.0009 mM); Toxoplasma gondii [Drozdowicz 2003]
- ATP; Sesamum indicum [Hemalatha 2002]
- ATP (more than 80% inhibition at 2 mM); Vigna radiata [Maeshima 1989]
- azide (90% residual activity at 2 mM); Citrus sinensis [Marsh 2001]
- azide (95% residual activity at 2 mM); Citrus limettioides [Marsh 2001]
- azide (98% residual activity at 2 mM); Citrus aurantiifolia [Marsh 2001]
- bafilomycin-A (15% residual activity at 30 nM); Citrus sinensis [Marsh 2001]
- bafilomycin-A (69% residual activity at 30 nM); Citrus limettioides [Marsh 2001]
- bafilomycin-A (85% residual activity at 30 nM); Citrus aurantiifolia [Marsh 2001]
- biochar (reduces enzyme activity in root tonoplast under salt stress); Vigna radiata [Torabian 2018]
- bisphosphonates; Toxoplasma gondii, Trypanosoma cruzi [McIntosh 2002]
- bisphosphonates (weak inhibition); Plasmodium falciparum [McIntosh 2002]
- Ca2+; Sesamum indicum, Ascaris suum, Periplaneta americana [Hemalatha 2002, Islam 2003, Islam 2004, Motta 2009]
- Ca2+ (competitive); Trypanosoma brucei [Lemercier 2004]
- Ca2+ (strong, potent); Vigna radiata [Maeshima 1991]
- Ca2+ (very potent inhibitor); Toxoplasma gondii [Drozdowicz 2003]
- CaCl2 (inhibitory form is the Ca2+diphosphate complex); Vigna radiata [Maeshima 1991]
- Cd2+; Vigna radiata [Maeshima 1991]
- Co2+; Vigna radiata [Maeshima 1991]
- CTP (more than 80% inhibition at 2 mM); Vigna radiata [Maeshima 1989]
- Cu2+; Vigna radiata, Sesamum indicum [Maeshima 1991, Hemalatha 2002]
- diethyldicarbonate; Beta vulgaris, Vigna radiata [Gordon-Weeks 1996]
- diethylpyrocarbonate; Rhodospirillum rubrum [Schultz 2004]
- diphosphate (excess of diphosphate inhibits the enzyme); Vigna radiata [Maeshima 1989]
- diphosphate (progressive inhibition above 0.15 mM); Beta vulgaris [Hedrich 1989]
- EDTA (complete inhibition at 10 mM); Beta vulgaris [Schmidt 1993]
- F-; Herpetomonas sp. [Soares Medeiros 2005]
- F- (IC50: 1-2 mM); Avena sativa [Wang 1986]
- F- (inhibits the H+-translocation activity in endoplasmic reticulum vesicles); Vigna radiata [Kuo 2005]
- Fe3+; Sesamum indicum [Hemalatha 2002]
- Fluorescein 5'-isothiocyanate; Rhodospirillum rubrum, Vigna radiata [Schultz 2004, Yang 2004]
- fluoride (inhibitory at high concentrations); Vigna radiata [Maeshima 1989]
- fluoride (specific inhibitor); Beta vulgaris [Sarafian 1989]
- GTP (more than 80% inhibition at 2 mM); Vigna radiata [Maeshima 1989]
- Hg2+; Sesamum indicum [Hemalatha 2002]
- Imidodiphosphate; Herpetomonas sp. [Soares Medeiros 2005]
- Imidodiphosphate (slight inhibition); Ascaris suum [Islam 2003]
- Imidodiphosphate (when diphosphate concentration in the medium is adjusted to 0.05 mM, the enzyme is totally inhibited by 0.5 mM imidodiphosphate, the same concentration of imidodiphosphate only decreases the enzyme activity by 70% and 50% when diphosphate concentration in the medium is increased to 0.15 mM and 0.3 mM, respectively); Periplaneta americana [Motta 2009]
- KNO3 (30% residual activity at 50 mM); Citrus sinensis [Marsh 2001]
- KNO3 (67% residual activity at 50 mM); Citrus limettioides [Marsh 2001]
- KNO3 (81% residual activity at 50 mM); Citrus aurantiifolia [Marsh 2001]
- Li+; Avena sativa [Wang 1986]
- lignite (reduces enzyme activity in root tonoplast under salt stress); Vigna radiata [Torabian 2018]
- Mersalyl; Beta vulgaris, Vigna radiata [Gordon-Weeks 1996]
- Mg2+ (excess of Mg2+ inhibits the enzyme); Vigna radiata [Maeshima 1989]
- N,N'-dicyclohexyl-carbodiimide; Rhodospirillum rubrum [Schultz 2004]
- N,N'-dicyclohexylcarbodiimide; Vigna radiata [Maeshima 1989]
- N-ethylmaleimide; Avena sativa, Beta vulgaris, Vigna radiata [Wang 1986, Gordon-Weeks 1996]
- N-ethylmaleimide (irreversible inhibition); Arabidopsis thaliana, Beta vulgaris, Vigna radiata, Zea mays [Rea 1992]
- N-Phenylmaleimide; Beta vulgaris, Vigna radiata [Gordon-Weeks 1996]
- Na+; Avena sativa [Wang 1986]
- Na+ (inhibits diphosphate-dependent H+-uptake); Herpetomonas sp. [Soares Medeiros 2005]
- NaF; Ascaris suum [Islam 2003]
- risedronate (IC50: 0.002 mM); Toxoplasma gondii [McIntosh 2002]
- risedronate (IC50: 0.123 mM); Plasmodium falciparum, Trypanosoma cruzi [McIntosh 2002]
- Rose bengal; Beta vulgaris, Vigna radiata [Gordon-Weeks 1996]
- Sodium fluoride; Periplaneta americana [Motta 2009]
- vanadate (21% residual activity at 0.1 mM); Citrus aurantiifolia [Marsh 2001]
- vanadate (46% residual activity at 0.1 mM); Citrus limettioides [Marsh 2001]
- vanadate (93% residual activity at 0.1 mM); Citrus sinensis [Marsh 2001]
- vanadate (inhibitory at high concentrations); Vigna radiata [Maeshima 1989]
- Zn2+; Sesamum indicum [Hemalatha 2002]

Ki:
- 0.014 mM for Ca2+ (hydrolysis of diphosphate, pH 7.5, 25°C, no inhibition of tripolyphosphate and polyphosphate hydrolysis); Trypanosoma brucei [Lemercier 2004]

IC50:
- 0.0009 mM for aminomethylenediphosphonate (IC50: 0.0009 mM); Toxoplasma gondii [Drozdowicz 2003]
- 0.002 mM for risedronate (IC50: 0.002 mM); Toxoplasma gondii [McIntosh 2002]
- 0.123 mM for risedronate (IC50: 0.123 mM); Trypanosoma cruzi, Plasmodium falciparum [McIntosh 2002]
- 1-2 mM for F- (IC50: 1-2 mM); Avena sativa [Wang 1986]
- 2 mM for vanadate (pH and temperature not specified in the publication); Vigna radiata [Maeshima 1989]
- 5 mM for fluoride (pH and temperature not specified in the publication); Vigna radiata [Maeshima 1989]

KM:
- the structural orientation of Lys78 is very important for the kinetic properties of the enzyme; Leishmania amazonensis [Espiau 2006]
- 0.002 mM for diphosphate; Beta vulgaris, Vigna radiata [Gordon-Weeks 1996]
- 0.007 mM for H+[side 1] (at pH 8.0 and 38°C); Kalanchoe daigremontiana [White 1990]
- 0.014 mM for Polyphosphate (in the presence of Zn2+, pH 7.5, 25°C); Trypanosoma brucei [Lemercier 2004]
- 0.015 mM for diphosphate; Avena sativa [Wang 1986]
- 0.015 mM for diphosphate (pH 7.8, 30°C); Escherichia coli [Schultz 2003]
- 0.015-0.02 mM for diphosphate (at pH 8.0 and 20°C); Beta vulgaris [Hedrich 1989]
- 0.017 mM for diphosphate (at pH 8.0 and 38°C); Kalanchoe daigremontiana [White 1990]
- 0.019 mM for diphosphate (in the presence of Mg2+, pH 7.5, 25°C); Trypanosoma brucei [Lemercier 2004]
- 0.02-0.023 mM for Mg2+; Beta vulgaris, Vigna radiata [Gordon-Weeks 1996]
- 0.092 mM for diphosphate (25°C); Leishmania amazonensis [Espiau 2006]
- 0.117 mM for diphosphate (recombinant protein, pH 7.5, 55°C); Ascaris suum [Islam 2003]
- 0.123 mM for polyphosphate-n28 (25°C); Leishmania amazonensis [Espiau 2006]
- 0.13 mM for diphosphate; Vigna radiata [Maeshima 1991]
- 0.3 mM for Mg(H2O)4-thiodiphosphate (at pH 6.5 and 25°C); Saccharomyces cerevisiae [Lin 1986]
- 0.373 mM for tripolyphosphate (in the presence of Zn2+, pH 7.5, 25°C); Trypanosoma brucei [Lemercier 2004]
- 0.47 mM for diphosphate (P69A mutant enzyme, pH 8.0, 37°C); Bacillus sp. PS3 [Masuda 2002]
- 0.47 mM for diphosphate (wild type enzyme, pH 8.0, 37°C); Bacillus sp. PS3 [Masuda 2002]
- 0.55 mM for diphosphate (P146A mutant enzyme, pH 8.0, 37°C); Bacillus sp. PS3 [Masuda 2002]
- 0.6 mM for diphosphate (P39A mutant enzyme, pH 8.0, 37°C); Bacillus sp. PS3 [Masuda 2002]
- 0.64 mM for diphosphate (P116A mutant enzyme, pH 8.0, 37°C); Bacillus sp. PS3 [Masuda 2002]
- 0.768 mM for diphosphate (pH 8.6, 37°C); Sesamum indicum [Hemalatha 2002]
- 0.82 mM for diphosphate (P14A mutant enzyme, pH 8.0, 37°C); Bacillus sp. PS3 [Masuda 2002]
- 0.88 mM for diphosphate (P100A mutant enzyme, pH 8.0, 37°C); Bacillus sp. PS3 [Masuda 2002]
- 0.96 mM for diphosphate (P59A mutant enzyme, pH 8.0, 37°C); Bacillus sp. PS3 [Masuda 2002]
- 1 mM for diphosphate (P104A mutant enzyme, pH 8.0, 37°C); Bacillus sp. PS3 [Masuda 2002]
- 1 mM for diphosphate (P43A mutant enzyme, pH 8.0, 37°C); Bacillus sp. PS3 [Masuda 2002]
- 1.153 mM for Triphosphate (25°C); Leishmania amazonensis [Espiau 2006]
- 4 mM for K+; Avena sativa [Wang 1986]

kcat:
- 1.3 s-1 for diphosphate (P104A mutant enzyme, pH 8.0, 37°C); Bacillus sp. PS3 [Masuda 2002]
- 1098 s-1 for diphosphate (P39A mutant enzyme, pH 8.0, 37°C); Bacillus sp. PS3 [Masuda 2002]
- 125 s-1 for diphosphate (25°C); Leishmania amazonensis [Espiau 2006]
- 131 s-1 for Triphosphate (25°C); Leishmania amazonensis [Espiau 2006]
- 19 s-1 for diphosphate (P146A mutant enzyme, pH 8.0, 37°C); Bacillus sp. PS3 [Masuda 2002]
- 2.8 s-1 for diphosphate (P100A mutant enzyme, pH 8.0, 37°C); Bacillus sp. PS3 [Masuda 2002]
- 236.7 s-1 for diphosphate (P116A mutant enzyme, pH 8.0, 37°C); Bacillus sp. PS3 [Masuda 2002]
- 288.7 s-1 for diphosphate (P43A mutant enzyme, pH 8.0, 37°C); Bacillus sp. PS3 [Masuda 2002]
- 3.5 s-1 for Polyphosphate (in the presence of Zn2+, pH 7.5, 25°C); Trypanosoma brucei [Lemercier 2004]
- 385 s-1 for diphosphate (in the presence of Mg2+, pH 7.5, 25°C); Trypanosoma brucei [Lemercier 2004]
- 413.3 s-1 for diphosphate (P59A mutant enzyme, pH 8.0, 37°C); Bacillus sp. PS3 [Masuda 2002]
- 52 s-1 for tripolyphosphate (in the presence of Zn2+, pH 7.5, 25°C); Trypanosoma brucei [Lemercier 2004]
- 56 s-1 for diphosphate (in the presence of Zn2+, pH 7.5, 25°C); Trypanosoma brucei [Lemercier 2004]
- 638 s-1 for diphosphate (recombinant protein, pH 7.5, 55°C); Ascaris suum [Islam 2003]
- 74.3 s-1 for diphosphate (P14A mutant enzyme, pH 8.0, 37°C); Bacillus sp. PS3 [Masuda 2002]
- 744.3 s-1 for diphosphate (P69A mutant enzyme, pH 8.0, 37°C); Bacillus sp. PS3 [Masuda 2002]
- 8 s-1 for polyphosphate-n28 (25°C); Leishmania amazonensis [Espiau 2006]
- 817 s-1 for diphosphate (wild type enzyme, pH 8.0, 37°C); Bacillus sp. PS3 [Masuda 2002]

Specific activity:
- 0.15 µmol/min/mg; Beta vulgaris [Gordon-Weeks 1996]
- 0.3 µmol/min/mg; Vigna radiata [Gordon-Weeks 1996]
- 1.3 µmol/min/mg (isolated vesicles, pH 7.8, 30°C); Escherichia coli [Schultz 2003]
- 11.66 µmol/min/mg (purified enzyme, pH 8.6, 37°C); Sesamum indicum [Hemalatha 2002]
- 937 µmol/min/mg (recombinant protein, pH 7.5, 55°C); Ascaris suum [Islam 2003]

Function:
- vacuolar proteases are involved in the processing of native AVP1 and its chimaeric derivatives targeted to the vacuolar membrane; Arabidopsis thaliana [Perez-Castineira 2011]
- malfunction (defects in PPase activity cause severe developmental defects and/or growth arrest in several organisms. The fugu5 mutant phenotype, caused by a defect in H+-PPase activity, shows a postgerminative growth phenotype, but is rescued by complementation with the yeast cytosolic PPase IPP1, overview. Increased cytosolic PPi levels Impaired postgerminative development in fugu5 by inhibiting gluconeogenesis); Arabidopsis thaliana [Ferjani 2012]
- malfunction (the fugu5 mutant is defective in AVP1, i.e. vacuolar H+-pyrophosphatase, due to point mutations A709T, A553T, or E272K, and fails to support heterotrophic growth after germination. Exogenous supplementation of succinate or the specific removal of the cytosolic diphosphate by the heterologous expression of the cytosolic inorganic diphosphatase1, IPP1, gene from Saccharomyces cerevisiae rescues fugu5 phenotypes. Compared with the wild-type and AVP1Pro:IPP1 transgenic lines, hypocotyl elongation in the fugu5 mutant is severely compromised in the dark but recovers upon exogenous supply of succinate to the growth media. The peroxisomal beta-oxidation activity, dry seed contents of storage lipids, and their mobilization are unaffected in fugu5); Arabidopsis thaliana [Ferjani 2011]
- metabolism (implication of H+-PPase in postgerminative oilseed metabolism, overview); Arabidopsis thaliana [Ferjani 2012]
- physiological function (a co-ordinated action of the enzyme with H+-ATPase at the tonoplast can allow a higher transport capacity at the vacuolar membrane when plants perform high crassulacean acid metabolism); Kalanchoe blossfeldiana [Fischer-Schliebs 1997]
- physiological function (co-expression of the enzyme and a vacuolar Na+/H+ antiporter gene from Pennisetum glaucum confers enhanced salt tolerance to the transformed tomato compared with the single gene transgenic plants and the wild type. Co-expression of the enzymes improves the osmoregulatory capacity of double transgenic lines by enhanced sequestration of ions into the vacuole by increasing the availability of protons and thus alleviating the toxic effect of Na+); Arabidopsis thaliana [Bhaskaran 2011]
- physiological function (compared with wild type plants, transgenic alfalfa plants, co-expressing the enzyme and tonoplast cation/H+ antiporter, grow better with greater plant height and dry mass under normal or stress conditions (NaCl or water-deficit) in the greenhouse. Furthermore, the transgenic alfalfa co-expressing both enzymes also grow faster than wild type plants under field conditions and exhibit enhanced photosynthesis capacity by maintaining higher net photosynthetic rate, stomatal conductance, and water-use efficiency than wild type plants); Zygophyllum xanthoxylon [Bao 2016]
- physiological function (enzyme overexpression confers enhanced tolerance to abiotic stresses, including heat shock and H2O2, as well as NaCl, Cd, Mn, Zn, Ca, and Al. Enzyme overexpression results in hypersensitivity to menadione and cobalt); Arabidopsis thaliana, Oryza sativa [Yoon 2013]
- physiological function (enzyme overexpression in transgenic finger millet enhances the plant's performance under salt stress); Sorghum bicolor [Anjaneyulu 2014]
- physiological function (enzyme overexpression leads to higher vacuolar proton currents and vacuolar acidification. After 3 d in salt-untreated conditions, enzyme-overexpressing leaves show a drop in photosynthetic capacity, plasma membrane depolarization and eventual leaf necrosis. Salt, however, rescues enzyme-hyperactive cells from cell death. Under normal growth conditions, plants need to regulate the enzyme activity to avoid hyperactivity and its negative feedback on cell viability); Nicotiana benthamiana [Graus 2018]
- physiological function (enzyme overexpression markedly stimulates growth and increase stolerance to biotic and abiotic stresses); Arabidopsis thaliana [Segami 2018]
- physiological function (enzyme overexpression markedly stimulates growth and increases tolerance to biotic and abiotic stresses); Vigna radiata [Segami 2018]
- physiological function (enzyme overexpression mediates enhanced phloem loading and long-distance transport leading to growth enhancement); Arabidopsis thaliana [Khadilkar 2016]
- physiological function (enzyme-expressing transgenic tobacco plants are more tolerant to cadmium compared to wild type plants); Triticum aestivum [Khoudi 2012]
- physiological function (heterologous expression of the enzyme at the fungal vacuolar membrane alleviates growth inhibition by tridemorph, reduces apoptosis levels in yeast and increases resistance to amine fungicides); Arabidopsis thaliana [Hernandez 2016]
- physiological function (proton-translocating vacuolar PPase, H+-PPase, uses the energy of diphosphate hydrolysis to acidify the vacuole in higher plants. H+-PPase is a master regulator of cytosolic diphosphate homeostasis, another role of H+-PPase in plants is vacuolar acidification, the role of H+-PPase as a proton-pump is negligible); Arabidopsis thaliana [Ferjani 2012]
- physiological function (the ancillary enzyme maintains the proton-motive force across the vacuolar membrane when the activity of the tonoplast H+-ATPase is restricted by substrate availability); Kalanchoe daigremontiana [White 1990]
- physiological function (the enzyme can reduce Na+ toxicity in plant cells through increased sequestration of ions into vacuoles by enhanced enzyme activity); Iris lactea [Meng 2017]
- physiological function (the enzyme catalyzes a coupled reaction of diphosphate hydrolysis and active proton translocation across the tonoplast. Additional enzyme expression improves plant growth by increasing cell number, predominantly as a consequence of the diphosphate hydrolyzing activity of the enzyme); Arabidopsis thaliana [Asaoka 2016]
- physiological function (the enzyme confers salt tolerance); Populus trichocarpa [Yang 2015]
- physiological function (the enzyme facilitates vacuolar K+ accumulation in vivo); Beta vulgaris [Davies 1992]
- physiological function (the enzyme is required for pyrophosphate metabolism and photosynthate partitioning in phloem function); Arabidopsis thaliana [Pizzio 2015]
- physiological function (the enzyme is responsible for generating an internal acidic environment in the vacuole and a proton gradient across the membrane); Vigna radiata [Maeshima 1990]
- physiological function (the enzyme regulates root and shoot development via facilitation of auxin flux, and enhances plant resistance to salt and drought stresses. Perennial creeping bentgrass plants over-expressing the enzyme exhibit improved resistance to salinity (100-300 mM naCl) than wild type controls); Arabidopsis thaliana [Li 2010]
- physiological function (the enzyme transports protons into the vacuole and polarizes the membrane potential (positive inside the vacuole). The electrochemical gradient provided by the enzyme stimulates effectively the uptake of various metabolites such as malate, citrate and sucrose); Beta vulgaris [Hedrich 1989]
- physiological function (vacuolar H+ -ATPases are a specific class of multisubunit pumps that play an essential role in the generation of proton gradients across eukaryotic endomembranes. The plant proton-pumping inorganic pyrophosphatase functionally complements the vacuolar ATPase transport activity and confers bafilomycin resistance when recombinantly expressed in yeast); Arabidopsis thaliana [Perez-Castineira 2011]
- physiological function (vacuolar H+-diphosphatase, AVP1, is a key enzyme in phosphate hydrolysis); Arabidopsis thaliana [Ferjani 2011]

References:
[Wang 1986] Wang, Y.; Leigh, R.A.; Kaestner, K.H.; Sze, H. Electrogenic H+-pumping pyrophosphatase in tonoplast vesicles of oat roots (1986), Plant Physiol., 81, 497-502.
[Maeshima 1991] Maeshima, M. H+-translocating inorganic pyrophosphatase of plant vacuoles. Inhibition by Ca2+, stabilization by Mg2+ and immunological comparison with other inorganic pyrophosphatases (1991), Eur. J. Biochem., 196, 11-17.
[Gordon-Weeks 1996] Gordon-Weeks, R.; Steele, S.H.; Leigh, R.A. The role of magnesium, pyrophosphate, and their complexes as substrates and activators of the vacuolar H+-pumping inorganic pyrophosphatase (1996), Plant Physiol., 111, 195-202.
[Hemalatha 2002] Hemalatha, K.P.; Prasad, D.S. Purification, physicochemical properties, and subcellular location of alkaline inorganic pyrophosphatase from sesame (Sesamum indicum L.) cotyledons (2002), Biochem. Cell Biol., 80, 215-224.
[Schultz 2003] Schultz, A.; Baltscheffsky, M. Properties of mutated Rhodospirillum rubrum H+-pyrophosphatase expressed in Escherichia coli (2003), Biochim. Biophys. Acta, 1607, 141-151.
[Schultz 2004] Schultz, A.; Baltscheffsky, M. Inhibition studies on Rhodospirillum rubrum H(+)-pyrophosphatase expressed in Escherichia coli (2004), Biochim. Biophys. Acta, 1656, 156-165.
[Yang 2004] Yang, S.J.; Jiang, S.S.; Hsiao, Y.Y.; Van, R.C.; Pan, Y.J.; Pan, R.L. Thermoinactivation analysis of vacuolar H(+)-pyrophosphatase (2004), Biochim. Biophys. Acta, 1656, 88-95.
[Islam 2003] Islam, M.K.; Miyoshi, T.; Kasuga-Aoki, H.; Isobe, T.; Arakawa, T.; Matsumoto, Y.; Tsuji, N. Inorganic pyrophosphatase in the roundworm Ascaris and its role in the development and molting process of the larval stage parasites (2003), Eur. J. Biochem., 270, 2814-2826.
[McIntosh 2002] McIntosh, M.T.; Vaidya, A.B. Vacuolar type H+ pumping pyrophosphatases of parasitic protozoa (2002), Int. J. Parasitol., 32, 1-14.
[Masuda 2002] Masuda, H.; Uchiumi, T.; Wada, M.; Ichiba, T.; Hachimori, A. Effects of replacement of prolines with alanines on the catalytic activity and thermostability of inorganic pyrophosphatase from thermophilic bacterium PS-3 (2002), J. Biochem., 131, 53-58.
[Nakanishi 2001] Nakanishi, Y.; Saijo, T.; Wada, Y.; Maeshima, M. Mutagenic analysis of functional residues in putative substrate-binding site and acidic domains of vacuolar H+-pyrophosphatase (2001), J. Biol. Chem., 276, 7654-7660.
[Drozdowicz 2003] Drozdowicz, Y.M.; Shaw, M.; Nishi, M.; Striepen, B.; Liwinski, H.A.; Roos, D.S.; Rea, P.A. Isolation and characterization of TgVP1, a type I vacuolar H+-translocating pyrophosphatase from Toxoplasma gondii. The dynamics of subcellular localization and the cellular effects of a diphosphonate inhibitor (2003), J. Biol. Chem., 278, 1075-1085.
[Lemercier 2004] Lemercier, G.; Espiau, B.; Ruiz, F.A.; Vieira, M.; Luo, S.; Baltz, T.; Docampo, R.; Bakalara, N. A pyrophosphatase regulating polyphosphate metabolism in acidocalcisomes is essential for Trypanosoma brucei virulence in mice (2004), J. Biol. Chem., 279, 3420-3425.
[Islam 2004] Islam, K.M.; Miyoshi, T.; Isobe, T.; Kasuga-Aoki, H.; Arakawa, T.; Matsumoto, Y.; Yokomizo, Y.; Tsuji, N. Temperature and metal ions-dependent activity of the family I inorganic pyrophosphatase from the swine roundworm Ascaris suum (2004), J. Vet. Med. Sci., 66, 221-223.
[Espiau 2006] Espiau, B.; Lemercier, G.; Ambit, A.; Bringaud, F.; Merlin, G.; Baltz, T.; Bakalara, N. A soluble pyrophosphatase, a key enzyme for polyphosphate metabolism in Leishmania (2006), J. Biol. Chem., 281, 1516-1523.
[Amemiya 2005] Amemiya, T.; Kawai, Y.; Yamaki, S.; Shiratake, K. Enhancement of vacuolar H+-ATPase and H+-pyrophosphatase expression by phytohormones in pear fruit (2005), J. Jpn. Soc. Horticult. Sci., 74, 353-360.
[Kuo 2005] Kuo, S.Y.; Chien, L.F.; Hsiao, Y.Y.; Van Ru, C.; Yan, K.H.; Liu, P.F.; Mao, S.J.; Pan, R.L. Proton pumping inorganic pyrophosphatase of endoplasmic reticulum-enriched vesicles from etiolated mung bean seedlings (2005), J. Plant Physiol., 162, 129-138.
[Soares Medeiros 2005] Soares Medeiros, L.C.; Moreira, B.L.; Miranda, K.; de Souza, W.; Plattner, H.; Hentschel, J.; Barrabin, H. A proton pumping pyrophosphatase in acidocalcisomes of Herpetomonas sp. (2005), Mol. Biochem. Parasitol., 140, 175-182.
[Fukuda 2006] Fukuda, A.; Tanaka, Y. Effects of ABA, auxin, and gibberellin on the expression of genes for vacuolar H+ -inorganic pyrophosphatase, H+ -ATPase subunit A, and Na+/H+ antiporter in barley (2006), Plant Physiol. Biochem., 44, 351-358.
[Motta 2009] Motta, L.S.; Ramos, I.B.; Gomes, F.M.; de Souza, W.; Champagne, D.E.; Santiago, M.F.; Docampo, R.; Miranda, K.; Machado, E.A. Proton-pyrophosphatase and polyphosphate in acidocalcisome-like vesicles from oocytes and eggs of Periplaneta americana (2009), Insect Biochem. Mol. Biol., 39, 198-206.
[Perez-Castineira 2011] Perez-Castineira, J.R.; Hernandez, A.; Drake, R.; Serrano, A. A plant proton-pumping inorganic pyrophosphatase functionally complements the vacuolar ATPase transport activity and confers bafilomycin resistance in yeast (2011), Biochem. J., 437, 269-278.
[Ferjani 2011] Ferjani, A.; Segami, S.; Horiguchi, G.; Muto, Y.; Maeshima, M.; Tsukaya, H. Keep an eye on PPi: the vacuolar-type H+-pyrophosphatase regulates postgerminative development in Arabidopsis (2011), Plant Cell, 23, 2895-2908.
[Ferjani 2012] Ferjani, A.; Segami, S.; Horiguchi, G.; Sakata, A.; Maeshima, M.; Tsukaya, H. Regulation of pyrophosphate levels by H+-PPase is central for proper resumption of early plant development (2012), Plant Signal. Behav., 7, 38-42.
[Schmidt 1993] Schmidt, A.L.; Briskin, D.P. Energy transduction in tonoplast vesicles from red beet (Beta vulgaris L.) storage tissue H+/substrate stoichiometries for the H+-ATPase and H+-PPase (1993), Arch. Biochem. Biophys., 301, 165-173 .
[Maeshima 1990] Maeshima, M. Oligomeric structure of H+-translocating inorganic pyrophosphatase of plant vacuoles (1990), Biochem. Biophys. Res. Commun., 168, 1157-1162 .
[Lin 1986] Lin, I.; Knight, W.B.; Hsueh, A.; Dunaway-Mariano, D. Investigation of the regiospecificity and stereospecificity of proton transfer in the yeast inorganic pyrophosphatase catalyzed reaction (1986), Biochemistry, 25, 4688-4692 .
[Fischer-Schliebs 1997] Fischer-Schliebs, E.; Mariaux, J.; Lüttge, U. Stimulation of H+-transport activity of vacuolar H+-ATPase by activation of H+-PPase in Kalanchoe blossfeldiana (1997), Biol. Plant., 39, 169-177 .
[Hedrich 1989] Hedrich, R.; Kurkdjian, A.; Guern, J.; Fluegge, U.I. Comparative studies on the electrical properties of the H+ translocating ATPase and pyrophosphatase of the vacuolar-lysosomal compartment (1989), EMBO J., 8, 2835-2841 .
[Asaoka 2016] Asaoka, M.M.; Segami, S.; Ferjani, A.; Maeshima, M. Contribution of PPi-hydrolyzing function of vacuolar H+-pyrophosphatase in vegetative growth of Arabidopsis evidenced by expression of uncoupling mutated enzymes (2016), Front. Plant Sci., 7, 415 .
[Hernandez 2016] Hernandez, A.; Herrera-Palau, R.; Madronal, J.M.; Albi, T.; Lopez-Lluch, G.; Perez-Castineira, J.R.; Navas, P.; Valverde, F.; Serrano, A. Vacuolar H+-pyrophosphatase AVP1 is involved in amine fungicide tolerance in Arabidopsis thaliana and provides tridemorph resistance in yeast (2016), Front. Plant Sci., 7, 85 .
[Yoon 2013] Yoon, H.S.; Kim, S.Y.; Kim, I.S. Stress response of plant H+-PPase-expressing transgenic Escherichia coli and Saccharomyces cerevisiae a potentially useful mechanism for the development of stress-tolerant organisms (2013), J. Appl. Genet., 54, 129-133 .
[Maeshima 1989] Maeshima, M.; Yoshida, S. Purification and properties of vacuolar membrane proton-translocating inorganic pyrophosphatase from mung bean (1989), J. Biol. Chem., 264, 20068-20073 .
[Britten 1992] Britten, C.J.; Zhen, R.G.; Kim, E.J.; Rea, P.A. Reconstitution of transport function of vacuolar H+-translocating inorganic pyrophosphatase (1992), J. Biol. Chem., 267, 21850-21855 .
[Bhaskaran 2011] Bhaskaran, S.; Savithramma, D.L. Co-expression of Pennisetum glaucum vacuolar Na+/H+ antiporter and Arabidopsis H+-pyrophosphatase enhances salt tolerance in transgenic tomato (2011), J. Exp. Bot., 62, 5561-5570 .
[Khoudi 2012] Khoudi, H.; Maatar, Y.; Gouiaa, S.; Masmoudi, K. Transgenic tobacco plants expressing ectopically wheat H+-pyrophosphatase (H+-PPase) gene TaVP1 show enhanced accumulation and tolerance to cadmium (2012), J. Plant Physiol., 169, 98-103 .
[Anjaneyulu 2014] Anjaneyulu, E.; Reddy, P.S.; Sunita, M.S.; Kishor, P.B.; Meriga, B. Salt tolerance and activity of antioxidative enzymes of transgenic finger millet overexpressing a vacuolar H+-pyrophosphatase gene (SbVPPase) from Sorghum bicolor (2014), J. Plant Physiol., 171, 789-798 .
[Graus 2018] Graus, D.; Konrad, K.R.; Bemm, F.; Patir Nebioglu, M.G.; Lorey, C.; Duscha, K.; Guethoff, T.; Herrmann, J.; Ferjani, A.; Cuin, T.A.; Roelfsema, M.R.G.; Schumacher, K.; Neuhaus, H.E.; Marten, I.; Hedrich, R. High V-PPase activity is beneficial under high salt loads, but detrimental without salinity (2018), New Phytol., 219, 1421-1432 .
[Marsh 2001] Marsh, K.; Gonzalez, P.; Echeverria, E. Partial characterization of H+-translocating inorganic pyrophosphatase from 3 citrus varieties differing in vacuolar pH (2001), Physiol. Plant., 111, 519-526 .
[Bao 2016] Bao, A.K.; Du, B.Q.; Touil, L.; Kang, P.; Wang, Q.L.; Wang, S.M. Co-expression of tonoplast cation/H+ antiporter and H+-pyrophosphatase from xerophyte Zygophyllum xanthoxylum improves alfalfa plant growth under salinity, drought and field conditions (2016), Plant Biotechnol. J., 14, 964-975 .
[Li 2010] Li, Z.; Baldwin, C.M.; Hu, Q.; Liu, H.; Luo, H. Heterologous expression of Arabidopsis H+-pyrophosphatase enhances salt tolerance in transgenic creeping bentgrass (Agrostis stolonifera L.) (2010), Plant Cell Environ., 33, 272-289 .
[Segami 2018] Segami, S.; Asaoka, M.; Kinoshita, S.; Fukuda, M.; Nakanishi, Y.; Maeshima, M. Biochemical, structural and physiological characteristics of vacuolar H+-pyrophosphatase (2018), Plant Cell Physiol., 59, 1300-1308 .
[Rea 1992] Rea, P.A.; Britten, C.J.; Sarafian, V. Common identity of substrate binding subunit of vacuolar H+-translocating inorganic pyrophosphatase of higher plant cells (1992), Plant Physiol., 100, 723-732 .
[Pizzio 2015] Pizzio, G.A.; Paez-Valencia, J.; Khadilkar, A.S.; Regmi, K.; Patron-Soberano, A.; Zhang, S.; Sanchez-Lares, J.; Furstenau, T.; Li, J.; Sanchez-Gomez, C.; Valencia-Mayoral, P.; Yadav, U.P.; Ayre, B.G.; Gaxiola, R.A. Arabidopsis type I proton-pumping pyrophosphatase expresses strongly in phloem, where it is required for pyrophosphate metabolism and photosynthate partitioning (2015), Plant Physiol., 167, 1541-1553 .
[Khadilkar 2016] Khadilkar, A.S.; Yadav, U.P.; Salazar, C.; Shulaev, V.; Paez-Valencia, J.; Pizzio, G.A.; Gaxiola, R.A.; Ayre, B.G. Constitutive and companion cell-specific overexpression of AVP1, encoding a proton-pumping pyrophosphatase, enhances biomass accumulation, phloem loading, and long-distance transport (2016), Plant Physiol., 170, 401-414 .
[Rea 1985] Rea, P.A.; Poole, R.J. Proton-translocating inorganic pyrophosphatase in red beet (Beta vulgaris L.) tonoplast vesicles (1985), Plant Physiol., 77, 46-52 .
[Sarafian 1989] Sarafian, V.; Poole, R.J. Purification of an H+-translocating inorganic pyrophosphatase from vacuole membranes of red beet (1989), Plant Physiol., 91, 34-38 .
[White 1990] White, P.J.; Marshall, J.; Smith, J.A. Substrate kinetics of the tonoplast H+-translocating inorganic pyrophosphatase and its activation by free Mg (1990), Plant Physiol., 93, 1063-1070 .
[Torabian 2018] Torabian, S.; Farhangi-Abriz, S.; Rathjen, J. Biochar and lignite affect H+-ATPase and H+-PPase activities in root tonoplast and nutrient contents of mung bean under salt stress (2018), Plant Physiol. Biochem., 129, 141-149 .
[Davies 1992] Davies, J.M.; Poole, R.J.; Rea, P.A.; Sanders, D. Potassium transport into plant vacuoles energized directly by a proton-pumping inorganic pyrophosphatase (1992), Proc. Natl. Acad. Sci. USA, 89, 11701-11705 .
[Meng 2017] Meng, L.; Li, S.; Guo, J.; Guo, Q.; Mao, P.; Tian, X. Molecular cloning and functional characterisation of an H+-pyrophosphatase from Iris lactea (2017), Sci. Rep., 7, 17779 .
[Yang 2015] Yang, Y.; Tang, R.J.; Li, B.; Wang, H.H.; Jin, Y.L.; Jiang, C.M.; Bao, Y.; Su, H.Y.; Zhao, N.; Ma, X.J.; Yang, L.; Chen, S.L.; Cheng, X.H.; Zhang, H.X. Overexpression of a Populus trichocarpa H+-pyrophosphatase gene PtVP1.1 confers salt tolerance on transgenic poplar (2015), Tree Physiol., 35, 663-677 .